# 2-[[2-[[2-[[2-[[2-amino-3-(4-hydroxyphenyl)-1-oxopropyl]amino]-1-oxoethyl]amino]-1-oxoethyl]amino]-1-oxo-3-phenylpropyl]amino]-4-methylpentanoic acid
Type: chemical
Organism: Homo sapiens
Identifier: CHEBI:91634

Targets:
1. 2-[[2-[[2-[[2-[[2-amino-3-(4-hydroxyphenyl)-1-oxopropyl]amino]-1-oxoethyl]amino]-1-oxoethyl]amino]-1-oxo-3-phenylpropyl]amino]-4-methylpentanoic acid (chemical) up-regulates the activity of OPRD1 by chemical activation. PMID 9686407
2. 2-[[2-[[2-[[2-[[2-amino-3-(4-hydroxyphenyl)-1-oxopropyl]amino]-1-oxoethyl]amino]-1-oxoethyl]amino]-1-oxo-3-phenylpropyl]amino]-4-methylpentanoic acid (chemical) up-regulates the activity of OPRM1 by chemical activation. PMID 9686407